Molecular mechanism of KGN induced Hippo/TAOK1 Signalling Pathway
Nanomedicine-Driven Approaches for Kartogenin Delivery: Advancing Chondrogenic Differentiation and Cartilage Regeneration in Tissue Engineering. Samapika Bhuyan, et al. Int J Nanomedicine. 2025;20(NA). PMC12174920, F4

Molecular mechanism of KGN induced Hippo/TAOK1 Signalling Pathway. Adapted from Fu M, Hu Y, Lan T, Guan KL, Luo T, Luo M. The Hippo signalling pathway and its implications in human health and diseases. Signal Transduct Target Ther. 2022;7(1):376. Copyright © 2022, The Author(s). This article is licensed under a Creative Commons Attribution 4.0 International License.48

Candidate Homo sapiens genes, from OCR of the figure and alias matching: SAV1, MST1, MOB1A, MOB1B
